Organism: Aeromonas salmonicida subsp. salmonicida A449
Source: RegPrecise 3
Regulator type: RNA regulatory element
Size: 1 genes in 1 operons
Method: comparative genomics reconstruction; positions are relative to the first gene's start codon

Regulated operons:
- ribB. Element: CTTATTCTCAGGGCG... at -263 (score 111.8). Genes: ribB (ASA_1293): 3,4-dihydroxy-2-butanone 4-phosphate synthase.

Regulon: FMN regulon
Biological process: Riboflavin biosynthesis
Effector: Flavin mononucleotide
Regulator family: RF00050
Regulog: FMN - Psychromonadaceae/Aeromonadales
